Methoxychlor
Ictalurus punctatus, Comparative Toxicogenomics Database, MeSH D008731

Interactions in context:
- CYP1A protein results in decreased methylation of Methoxychlor (PMID 16510540)
- [Methoxychlor co-treated with Benzo(a)pyrene] results in increased activity of CYP1A protein (PMID 19181613)
- CYP3A protein results in decreased methylation of Methoxychlor (PMID 16510540)
- Methoxychlor inhibits the reaction [Estradiol binds to ESR1 protein] (PMID 9439733)
